MNXR152761: N-Acetyl-D-glucosamine 1-phosphate 1,6-phosphomutase

Reaction: N-acetyl-beta-D-glucosamine 6-phosphate = N-acetyl-D-mannosamine 1-phosphate
Mass and charge balanced.
Compounds:
- N-acetyl-beta-D-glucosamine 6-phosphate (MNXM1364174; chebi:58826), C8H14NO9P, charge -2, SMILES CC(=O)N[C@@H]1[C@@H](O)[C@H](O)[C@@H](COP(=O)([O-])[O-])O[C@H]1O
- N-acetyl-D-mannosamine 1-phosphate (MNXM729920; metacycM:N-ACETYLD-D-MANNOSAMINE-1P), C8H14NO9P, charge -2, SMILES CC(=O)N[C@@H]1C(OP(=O)([O-])[O-])O[C@H](CO)[C@@H](O)[C@@H]1O
EC numbers: 5.4.2.3 (phosphoacetylglucosamine mutase)

The same reaction in each source database:
- ModelSEED rxn01505 (N-Acetyl-D-glucosamine 1-phosphate 1,6-phosphomutase; N-acetyl-D-glucosamine 1,6-phosphomutase; N-acetyl-alpha-D-glucosamine 1,6-phosphomutase; Phosphoacetylglucosamine mutase; R08193; acetylaminodeoxyglucose phosphomutase; acetylglucosamine phosphomutase; phospho-N-acetylglucosamine mutase; phosphoacetylglucosamine mutase): N-Acetyl-D-glucosamine 6-phosphate = N-Acetyl-D-glucosamine1-phosphate
- ModelSEED rxn30177 (Phosphoacetylglucosamine mutase; N-Acetyl-D-glucosamine 1-phosphate 1,6-phosphomutase; N-acetyl-D-glucosamine 1,6-phosphomutase; N-acetyl-alpha-D-glucosamine 1,6-phosphomutase; PCM1_1; acetylaminodeoxyglucose phosphomutase; acetylglucosamine phosphomutase; phospho-N-acetylglucosamine mutase; phosphoacetylglucosamine mutase): N-Acetyl-D-glucosamine 6-phosphate = N-Acetyl-D-glucosamine1-phosphate
